Kinetic measurements of one enzymatic reaction
Trypanosoma brucei: trypanothione synthase (EC 6.3.1.9), tryS (Q8IEX1). Source: Dissecting the catalytic mechanism of Trypanosoma brucei trypanothione synthetase by kinetic analysis and computational modeling (PMID 23814051).
  forward direction

Reaction: ATP + Enzyme-Spermidine complex <-> Enzyme-ATP-Spermidine complex (SABIO-RK)